Reaction: H(+) (MNXM1) + 1-methyl-4-phenyl-1,2,3,6-tetrahydropyridine (MNXM6042) + O2 (MNXM735438) + NADPH (MNXM738702) = NADP(+) (MNXM5) + 1-methyl-4-phenyl-1,2,3,6-tetrahydropyridine N-oxide (MNXM6616) + H2O (WATER)
Mass and charge balanced.
Compounds:
- H(+) (MNXM1; mnx:PROTON), H, charge 1, SMILES [H+]
- 1-methyl-4-phenyl-1,2,3,6-tetrahydropyridine (MNXM6042; chebi:17963), C12H15N, charge 0, SMILES CN1CC=C(C2=CC=CC=C2)CC1
- O2 (MNXM735438; chebi:15379), O2, charge 0, SMILES O=O
- NADPH (MNXM738702; chebi:57783), C21H26N7O17P3, charge -4, SMILES NC(=O)C1=CN([C@@H]2O[C@H](COP(=O)([O-])OP(=O)([O-])OC[C@H]3O[C@@H](N4C=NC5=C4N=CN=C5N)[C@H](OP(=O)([O-])[O-])[C@@H]3O)[C@@H](O)[C@H]2O)C=CC1
- NADP(+) (MNXM5; chebi:58349), C21H25N7O17P3, charge -3, SMILES NC(=O)C1=CC=C[N+]([C@@H]2O[C@H](COP(=O)([O-])OP(=O)([O-])OC[C@H]3O[C@@H](N4C=NC5=C4N=CN=C5N)[C@H](OP(=O)([O-])[O-])[C@@H]3O)[C@@H](O)[C@H]2O)=C1
- 1-methyl-4-phenyl-1,2,3,6-tetrahydropyridine N-oxide (MNXM6616; chebi:17472), C12H15NO, charge 0, SMILES C[N+]1([O-])CC=C(C2=CC=CC=C2)CC1
- H2O (WATER; mnx:WATER), H2O, charge 0, SMILES [H]O[H]

The same reaction in each source database:
- KEGG: 1-Methyl-4-phenyl-1,2,3,6-tetrahydropyridine + NADPH + H+ + Oxygen <=> 1-Methyl-4-phenyl-1,2,3,6-tetrahydropyridine N-oxide + NADP+ + H2O
- ModelSEED: NADPH + O2 + MPTP = H2O + NADP + 1-Methyl-4-phenyl-1,2,3,6-tetrahydropyridine N-oxide

Names: 1-methyl-4-phenyl-1,2,3,6-tetrahydropyridine,NADPH:oxygen oxidoreductase (N-oxide-forming); R04523; flavin-containing monooxygenase
EC numbers: 1.14.13.8 (flavin-containing monooxygenase)
Source identifiers: KEGG R04523, ModelSEED rxn06719
MetaNetX MNXR108946
